Text mining of the figure suggests these Homo sapiens genes: INSL3, MAP3K13, ITGB1, MAP3K4, GATA4, TSSK6, OCLN, SOD2, CDCA2

Caption: Significant pathways in the joint analysis as well as the correlation between differentially ex-pressed genes
Paper: Integration of mRNA and MiRNA analysis reveals the molecular mechanisms of testicular development in newborn and adult sheep. Binpeng Xi, et al. BMC Genomics. 2025;26(NA). PMC12751171, F6
Pathway figure: Integration of mRNA and MiRNA analysis reveals the molecular mechanisms of testicular development in newborn and adult sheep
